TACC3 (Homo sapiens): relations recorded in Comparative Toxicogenomics Database
Gene-to-gene relations here were derived automatically, often by joining two papers through a shared chemical. They need not mean that one gene acts on the other.

TACC3 has its expression controlled by FGF2 [PMID 37664457]; NOG [PMID 27188386].
TACC3 has its state changed by OGA.
TACC3 is affected by 17beta-estradiol [PMID 16474171, 19167446, 19484750, 20106945, 22217510]; 2,2',4,4'-Tetrabromodiphenyl ether [PMID 31173147]; 2-palmitoylglycerol [PMID 37199045]; AM-251 [PMID 16500647]; Arsenic [PMID 25304211]; Copper [PMID 20971185]; Dasatinib [PMID 20579391]; Enterolactone [PMID 19167446]; FR900359 [PMID 37730182]; N-Nitrosopyrrolidine [PMID 32234424]; Resveratrol [PMID 19167446]; Silver [PMID 26551752]; acetylsalicylic acid [PMID 15928584]; acrolein [PMID 32699268]; aflatoxin B1 [PMID 20106945]; alpha-pinene [PMID 32699268]; antimycin A [PMID 33512557]; aristolochic acid A [PMID 33212167]; azoxystrobin [PMID 33512557]; benzo[a]pyrene diol epoxide I [PMID 19150397, 20382639, 26238291]; bis(2-chloroethyl) sulfide [PMID 25102026]; bisphenol A [PMID 16474171, 21786754, 25181051, 29275510, 30816183, 30903817 and 3 more]; caffeine [PMID 35688186]; calcitriol [PMID 21592394]; carbamazepine [PMID 25979313].
TACC3 is affected by copper(II) sulfate [PMID 19549813]; coumarin [PMID 35688186]; coumestrol [PMID 19167446]; cyclosporin A [PMID 17942131, 20106945, 21632981, 25562108]; deguelin [PMID 33512557]; diallyl trisulfide [PMID 34995734]; dioxygen [PMID 26516004]; dorsomorphin [PMID 27188386]; enzyme inhibitor [PMID 23301498]; fenpyroximate [PMID 33512557]; folic acid [PMID 24657277]; gallic acid [PMID 34408198]; genistein [PMID 16474171]; hydrogen peroxide [PMID 20044591]; ivermectin [PMID 32959892]; lead(0) [PMID 28903495]; leflunomide [PMID 28988120]; methotrexate [PMID 24657277]; methylmercury chloride [PMID 26272509, 27188386]; niclosamide [PMID 28284560]; norethisterone acetate [PMID 22217510]; ozone [PMID 32699268]; paclitaxel [PMID 15907983]; palbociclib [PMID 28620137]; paracetamol [PMID 22230336].
TACC3 is affected by polychlorobiphenyl [PMID 16474171]; pyrimidifen [PMID 33512557]; rotenone [PMID 29955902, 33512557]; silicon dioxide [PMID 34973136]; sodium arsenite [PMID 28595984, 29301061, 29361514, 34032870]; sunitinib [PMID 31533062]; tebufenpyrad [PMID 33512557]; testosterone [PMID 21592394]; tunicamycin [PMID 22378314, 29453283]; valproic acid [PMID 29154799]; volatile organic compound [PMID 32699268]; zoledronic acid [PMID 24714768].